# Methionine Adenosyltransferase Deficiency (SMP0000221, PW000105)

Organism: Homo sapiens
Category: Metabolite Pathway / Disease

## Reactions and transport
1. S-Adenosylmethionine => Carbon dioxide + S-Adenosylmethioninamine; catalyst: S-adenosylmethionine decarboxylase proenzyme (AMD1); EC 4.1.1.50; in Cytosol
2. S-Adenosylmethioninamine + Putrescine => 5'-Methylthioadenosine + Spermidine; catalyst: Spermidine synthase (SRM); EC 2.5.1.16; in Cytosol
3. Phosphate + 5'-Methylthioadenosine => 5-Methylthioribose 1-phosphate + L-Methionine; catalyst: S-methyl-5'-thioadenosine phosphorylase (MTAP); EC 2.4.2.28; in Cytosol
4. L-Methionine + oxidized thioredoxin => Methionine sulfoxide + reduced thioredoxin; catalyst: Methionine-R-sulfoxide reductase B2, mitochondrial (MSRB2); EC 1.8.4.-; in Mitochondrion
5. tRNA(Met) + Adenosine triphosphate + L-Methionine => Adenosine monophosphate + Pyrophosphate + L-Methionyl-tRNA(Met); catalyst: Methionine--tRNA ligase, cytoplasmic (MARS1); EC 6.1.1.10; in Cytosol
6. L-Methionyl-tRNA(Met) + 10-Formyltetrahydrofolate => Tetrahydrofolic acid + N-formylmethionyl-tRNA(fMet); in Cytosol
7. Tetrahydrofolic acid + L-Serine => Glycine + 5,10-Methylene-THF + Water; catalyst: Serine hydroxymethyltransferase, cytosolic (SHMT1); EC 2.1.2.1; in Cytosol
8. S-Adenosylmethionine + Glycine => S-Adenosylhomocysteine + Sarcosine; catalyst: DNA (cytosine-5)-methyltransferase 1 (DNMT1); EC 2.1.1.37; in Nucleus
9. NADH + 5,10-Methylene-THF => NAD + 5-Methyltetrahydrofolic acid; catalyst: Methylenetetrahydrofolate reductase (MTHFR); EC 1.5.1.20; in Cytosol
10. L-Methionine + oxidized thioredoxin => Methionine sulfoxide + reduced thioredoxin; catalyst: Methionine-R-sulfoxide reductase B3 (MSRB3); EC 1.8.4.-; in Mitochondrion
11. Oxygen + L-Methionine + Water => 2-Oxo-4-methylthiobutanoic acid + Ammonia + Hydrogen peroxide; catalyst: L-amino-acid oxidase (IL4I1); EC 1.4.3.2; in Cytosol
12. Adenosine triphosphate + L-Methionine + Water => Phosphate + Pyrophosphate + S-Adenosylmethionine; catalyst: S-adenosylmethionine synthase (MAT2B, MAT2A); EC 2.5.1.6; in Cytosol
13. L-Homoserine + L-Serine => L-Cystathionine + Water; catalyst: Cystathionine beta-synthase (CBS); EC 4.2.1.22; in Cytosol
14. L-Cystathionine => Homocysteine; catalyst: Betaine--homocysteine S-methyltransferase 1 (BHMT); EC 2.1.1.5; in Cytosol
15. L-Serine + Homocysteine => Water + L-Cystathionine; catalyst: Cystathionine beta-synthase (CBS); EC 4.2.1.22; in Cytosol
16. L-Cystathionine + Water => L-Cysteine + 2-Ketobutyric acid; catalyst: Cystathionine gamma-lyase (CTH); EC 4.4.1.1; in Cytosol
17. 5-Methyltetrahydrofolic acid + Homocysteine => Tetrahydrofolic acid + L-Methionine; in Cytosol
18. Choline + Acceptor => Reduced acceptor + Betaine; catalyst: Choline dehydrogenase, mitochondrial (CHDH); EC 1.1.99.1; in Mitochondrion
19. Betaine + Homocysteine => Dimethylglycine + L-Methionine; catalyst: Betaine--homocysteine S-methyltransferase 1 (BHMT); EC 2.1.1.5; in Cytosol
20. S-Adenosylhomocysteine + Water => Adenosine + Homocysteine; in Cytosol

## Linked pathways
Sulfate/Sulfite Metabolism (SMP0000041) via Homocysteine; Glycine and Serine Metabolism (SMP0000004) via L-Homoserine; Cysteine Metabolism (SMP0000013) via L-Cysteine

## Proteins
S-methyl-5'-thioadenosine phosphorylase (MTAP, Q13126); S-adenosylmethionine synthase isoform type-2 (MAT2A, P31153); Methionine--tRNA ligase, cytoplasmic (MARS1, P56192); Spermidine synthase (SRM, P19623); Cystathionine gamma-lyase (CTH, P32929); Betaine--homocysteine S-methyltransferase 1 (BHMT, Q93088); S-adenosylmethionine decarboxylase proenzyme (AMD1, P17707); L-amino-acid oxidase (IL4I1, Q96RQ9); Cystathionine beta-synthase (CBS, P35520); Serine hydroxymethyltransferase, cytosolic (SHMT1, P34896); DNA (cytosine-5)-methyltransferase 1 (DNMT1, P26358); Methionine adenosyltransferase 2 subunit beta (MAT2B, Q9NZL9); Methylenetetrahydrofolate reductase (MTHFR, P42898); Choline dehydrogenase, mitochondrial (CHDH, Q8NE62); Methionine-R-sulfoxide reductase B3 (MSRB3, Q8IXL7); Methionine-R-sulfoxide reductase B2, mitochondrial (MSRB2, Q9Y3D2)

## Metabolites
10-Formyltetrahydrofolate; 2-Ketobutyric acid; 2-Oxo-4-methylthiobutanoic acid; 5'-Methylthioadenosine; 5,10-Methylene-THF; 5-Methyltetrahydrofolic acid; 5-Methylthioribose 1-phosphate; Acceptor; Adenosine; Adenosine monophosphate; Adenosine triphosphate; Ammonia; Carbon dioxide; Choline; Dimethylglycine; Glycine; Homocysteine; Hydrogen peroxide; L-Cystathionine; L-Cysteine; L-Homoserine; L-Methionine; L-Serine; Methionine sulfoxide; NAD; NADH; Oxygen; Phosphate; Putrescine; Pyrophosphate; Reduced acceptor; S-Adenosylhomocysteine; S-Adenosylmethioninamine; S-Adenosylmethionine; Sarcosine; Spermidine; Tetrahydrofolic acid; Water; oxidized thioredoxin; reduced thioredoxin; Betaine

## Description
Methionine adenosyltransferase (MAT; Hypermethioninemia; MAT I/III deficiency) deficiency is caused by mutations in the MAT1A gene which causes isolated hypermethioninemia. MAT catalyzes the formation of adenosylmethionine from methionine and ATP. Adenosylmethionine is an important methyl donor in most transmethylation reactions. MAT dificiency is characterized by increased homocysteine and methionine levels in plasma; and accumulation of methionine in urine. Symptoms include dystonia, mental retardation and unusual odor.

## References
PMID 1527987, PMID 9042912, PMID 7271238, PMID 3812486, PMID 10674710, PMID 8505317, PMID 9056951, PMID 14702039, PMID 9680386, PMID 8826441, PMID 8940272, PMID 8968737, PMID 8968735, PMID 9013615, PMID 12574942, PMID 1339280